Curated chemical-gene interactions, Comparative Toxicogenomics Database
Organism: Chlorocebus aethiops

Effects on cell and tissue processes:
- the compound results in decreased viral life cycle, in Vero Cells (PMID 32149769)

Compound: Mefloquine (MeSH D015767)
